Pathway figure: Pancreatic cancer cell survival pathways in 5-fluorouracil resistance
Paper: Recent studies of 5-fluorouracil resistance in pancreatic cancer. Wei-Bin Wang, et al. World J Gastroenterol. 2014 Nov 14;20(42):15682-15690. PMC4229533, F1
Possible Homo sapiens genes, matched automatically to the figure's text: EGF, CDC42, GRB2, GSK3B, APC, SRC, STAT3, CTNNB1, BAD, PTEN, MTOR, BAX

Caption: Pancreatic cancer cell survival pathways in 5-fluorouracil resistance. DNA and/or RNA damage caused by 5-fluorouracil (5-FU) leads to the activation of DNA repair systems or the apoptosis cascade. Several cell survival pathways, including the epidermal growth factor receptor (EGFR)/mitogen-activated protein kinase (MAPK)/extracellular signal-regulated kinase (ERK) pathway, Akt/mechanistic target of rapamycin (mTOR) pathway, STAT3 dependent pathway, phosphatidyl inositol 3-kinase (PI3K)/nuclear factor kappa-light-chain-enhancer of activated B cells (NF-κB) pathway and Wnt/GSK3β/β-catenin pathway, are involved in 5-FU resistance in pancreatic cancer.
